Reaction: D-Glucosaminylphosphatidylinositol + acetate = CPD-452 + H2O
Mass and charge balanced.
Compounds:
- D-Glucosaminylphosphatidylinositol (MNXM1103957; seedM:cpd12500), C17H28NO17P*2, charge 0, SMILES [*]C(=O)OC[C@H](COP(=O)([O-])O[C@@H]1[C@H](O)[C@H](O)[C@@H](O)[C@H](O)[C@H]1O[C@H]1O[C@H](CO)[C@@H](O)[C@H](O)[C@H]1[NH3+])OC([*])=O
- acetate (MNXM26; chebi:30089), C2H3O2, charge -1, SMILES CC(=O)[O-]
- CPD-452 (MNXM1104778; seedM:cpd24489), C19H29NO18P*2, charge -1, SMILES [*]C(=O)OC[C@H](COP(=O)([O-])O[C@@H]1[C@H](O)[C@H](O)[C@@H](O)[C@H](O)[C@H]1O[C@H]1O[C@H](CO)[C@@H](O)[C@H](O)[C@H]1NC(C)=O)OC([*])=O
- H2O (WATER; mnx:WATER), H2O, charge 0, SMILES [H]O[H]

The same reaction in each source database:
- ModelSEED: H2O + CPD-452 = Acetate + D-Glucosaminylphosphatidylinositol

Names: N-acetylglucosaminylphosphatidylinositol deacetylase; 3.1.1.69-RXN.c; 6-(N-acetyl-alpha-D-glucosaminyl)-1-phosphatidyl-1D-myo-inositol acetylhydrolase; GlcNAc-PI de-N-acetylase; GlcNAc-PI deacetylase; N-acetyl-D-glucosaminylphosphatidylinositol acetylhydrolase; N-acetylglucosaminylphosphatidylinositol de-N-acetylase; acetylglucosaminylphosphatidylinositol deacetylase
EC numbers: 3.5.1.89 (N-acetylglucosaminylphosphatidylinositol deacetylase)
Source identifiers: ModelSEED rxn17777
MetaNetX MNXR190112
